Gut Non-Bacterial Microbiota: Emerging Link to Irritable Bowel Syndrome
Gut Non-Bacterial Microbiota: Emerging Link to Irritable Bowel Syndrome. Ao Liu, et al. Toxins (Basel). 2022 Sep;14(9):596. PMC9503233, F1

Fungi-activated receptors and the downstream signaling pathways of immune cells. TLR2 recognizes triacylated and diacylated lipoprotein and peptidoglycan of fungi to bind to MyD88, which further activates the ERK and NF-κB pathways to trigger cytokine and chemokine expression. TLR4 recognizes O-linked mannan and activates the NF-κB and p38/JNK pathways via MyD88. In addition, TLR4 induces TRIF-IRF3-mediated release of interferon-β. Dectin-1 recognizes β-glucan and triggers the phosphorylation of RAF1 via RAS proteins, ultimately stimulating the NF-κB pathway. Additionally, Dectin-1 activates the Syk-CARD9 pathway, which then leads to the production of ROS and the activation of NF-κB. Moreover, Dectin-1 also synergizes with TLR2 to recognize zymosan and enhance MAPK activation. It activates the NLRP3 inflammasome or caspase8 to induce the production of IL-1β and IL-18. NLRP3 is an intracellular receptor and forms the inflammasome with caspase1, which promotes the maturation of IL-1β and IL-18. DC-SIGN recognizes the N-linked mannan structures of fungi, and the signal activates RAF1 to secrete IL-6, IL-10 and IL-12. Moreover, by activating the same NF-κB subunit p65, DC-SIGN interacts with the TLR2 and TLR4 pathways to promote antifungal reactions. TLR: Toll-like receptor; MyD88: myeloid differentiation primary response gene 88; ERK: extracellular signal-regulated kinase; NF-κB: nuclear factor kappa B; JNK: c-JUN N-terminal kinase; TRIF: TIR-domain-containing adaptor inducing interferon-β; IRF3: interferon regulatory factor 3; RAF: rapidly accelerated fibrosarcoma; RAS: rat sarcoma; Syk: spleen tyrosine kinase; CARD9: caspase recruitment domain-containing protein 9; ROS: reactive oxygen species; MAPK: mitogen-activated protein kinase; NLRP3: NOD leucine-rich repeat and pyrin domain-containing protein 3; DC-SIGN: DC-specific ICAM3-grabbing non-integrin.

Candidate Homo sapiens genes, from OCR of the figure and alias matching: TLR2, MYD88, TLR4, IRF3, RAF1, SYK, CARD9, NLRP3
Candidate Mus musculus genes, from OCR of the figure and alias matching: Tlr2, Myd88, Tlr4, Irf3, ras, Raf1, Syk, Card9, Nlrp3
